SNORA31B (Homo sapiens): relations recorded in Comparative Toxicogenomics Database

SNORA31B is affected by doxorubicin [PMID 29803840].